Pathway figure: Schematic representation of the biosynthesis of CPS by the Wzy-dependent pathway
Paper: Predicted Functions and Linkage Specificities of the Products of the Streptococcus pneumoniae Capsular Biosynthetic Loci . David M. Aanensen, et al. J Bacteriol. 2007 Nov;189(21):7856-7876. PMC2168755, F1

Caption: Schematic representation of the biosynthesis of CPS by the Wzy-dependent pathway. The biosynthesis of the CPS of serotype 23F is represented. UDP-linked components of the repeat CPS unit are synthesized by genes encoded within the cps locus or are available from central metabolism (). Repeat unit biosynthesis is initiated by the transfer of glucose phosphate to the lipid carrier by the IT WchA (), followed by sequential addition of the other components of the repeat unit, catalyzed by the GTs (), and the lipid-linked repeat unit is transferred across the membrane by the Wzx flippase () and polymerized by Wzy to result in lipid-linked CPS (). Finally, the lipid-linked CPS is linked to the cell wall by a poorly understood process involving the Wzd/Wze complex, with release of the undecaprenyl phosphate carrier (). The genes in the representation of the cps locus and their gene products are color coded; a key is given for the repeat unit constituents (modified from reference ).
